Reaction: D-glucose + lampranthin I + H(+) = Betanin + 1-O-[(E)-4-coumaroyl]-beta-D-glucose
Mass and charge balanced.
Compounds:
- D-glucose (MNXM1364061; chebi:4167), C6H12O6, charge 0, SMILES OC[C@H]1OC(O)[C@H](O)[C@@H](O)[C@@H]1O
- lampranthin I (MNXM1368284; metacycM:CPD-15300), C33H31N2O15, charge -1, SMILES O=C(/C=C/C1=CC=C(O)C=C1)OC[C@H]1O[C@@H](OC2=CC3=C(C=C2O)/[N+](=C/C=C2/C=C(C(=O)[O-])[NH2+][C@H](C(=O)[O-])C2)[C@@H](C(=O)[O-])C3)[C@H](O)[C@@H](O)[C@@H]1O
- H(+) (MNXM1; mnx:PROTON), H, charge 1, SMILES [H+]
- Betanin (MNXM1371651; chebi:3080), C24H26N2O13, charge 0, SMILES O=C(O)C1=C/C(=C/C=[N+]2/C3=CC(O)=C(O[C@@H]4O[C@H](CO)[C@@H](O)[C@H](O)[C@H]4O)C=C3C[C@H]2C(=O)[O-])C[C@@H](C(=O)O)N1
- 1-O-[(E)-4-coumaroyl]-beta-D-glucose (MNXM8980; chebi:71498), C15H18O8, charge 0, SMILES O=C(/C=C/C1=CC=C(O)C=C1)O[C@@H]1O[C@H](CO)[C@@H](O)[C@H](O)[C@H]1O

The same reaction in each source database:
- MetaCyc: betanin + 1-O-(4-coumaroyl)-beta-D-glucose + H+ => lampranthin I + D-glucopyranose

Names: 1-O-p-coumaroyl glucose:p-coumaroyl transferase
EC numbers: 2.3.1
Source identifiers: MetaCyc RXN-14450
MetaNetX MNXR196795
